H2AC16 (Homo sapiens): relations recorded in Comparative Toxicogenomics Database

H2AC16 is affected by Delta(9)-tetrahydrocannabinol [PMID 29691375]; Licochalcone B [PMID 33647349]; atrazine [PMID 22378314, 29505797]; benzo[a]pyrene [PMID 16269432, 17690111, 22316170, 27901495]; benzo[b]fluoranthene [PMID 16269432, 17690111]; bisphenol A [PMID 29275510]; calcitriol [PMID 21592394]; cannabidiol [PMID 33244087]; copper(II) sulfate [PMID 19549813]; doxorubicin [PMID 29803840, 30031762]; lucanthone [PMID 21148553]; phenethyl isothiocyanate [PMID 26678675]; raloxifene hydrochloride [PMID 14699072]; silicon dioxide [PMID 25895662]; sodium arsenite [PMID 24516582]; testosterone [PMID 21592394].